Reaction: NAD+ + 1-Phenylethanol <-> NADH + H+ + Acetophenone (SABIO-RK)

Drosophila lebanonensis: alcohol dehydrogenase (EC 1.1.1.1).
  1-Phenylethanol + NAD+ => H+ + Acetophenone + NADH; recombinant; pH 9.5, 23.5 °C; concentration(1-Phenylethanol) 5e-05 to 0.1 M, kcat/Km(1-Phenylethanol) 1200 M^-1 s^-1, concentration(NAD+) 0.0005 M, kcat 1.1 s^-1, Km(1-Phenylethanol) 0.00095 M